MNXR145063: L-Glutamine:tRNA(Gln) ligase (AMP-forming)

Reaction: diphosphate + AMP + Gln-tRNA(Gln) = L-glutamine + ATP + a tRNAGln
Not balanced or not checked.
Compounds:
- diphosphate (MNXM11; chebi:33019), HO7P2, charge -3, SMILES [H]OP(=O)([O-])OP(=O)([O-])[O-]
- AMP (MNXM728294; chebi:456215), C10H12N5O7P, charge -2, SMILES NC1=NC=NC2=C1N=CN2[C@@H]1O[C@H](COP(=O)([O-])[O-])[C@@H](O)[C@H]1O
- Gln-tRNA(Gln) (MNXM741207; seedM:cpd12060)
- L-glutamine (MNXM37; chebi:58359), C5H10N2O3, charge 0, SMILES NC(=O)CC[C@H]([NH3+])C(=O)[O-]
- ATP (MNXM3; chebi:30616), C10H12N5O13P3, charge -4, SMILES NC1=NC=NC2=C1N=CN2[C@@H]1O[C@H](COP(=O)([O-])OP(=O)([O-])OP(=O)([O-])[O-])[C@@H](O)[C@H]1O
- a tRNAGln (MNXM71; metacycM:GLN-tRNAs), C28H34N11O21P3*, charge -3, SMILES [*]OP(=O)([O-])OC[C@H]1O[C@@H](N2C=CC(N)=NC2=O)[C@H](O)[C@@H]1OP(=O)([O-])OC[C@H]1O[C@@H](N2C=CC(N)=NC2=O)[C@H](O)[C@@H]1OP(=O)([O-])OC[C@H]1O[C@@H](N2C=NC3=C(N)N=CN=C32)[C@H](O)[C@@H]1O
EC numbers: 6.1.1.18 (glutamine--tRNA ligase)

The same reaction in each source database:
- ModelSEED rxn06437 (L-Glutamine:tRNA(Gln) ligase (AMP-forming); Glutaminyl-tRNA synthetase; R03652; glutamine--trna ligase): ATP + L-Glutamine + tRNA(Gln) = PPi + AMP + H+ + Gln-tRNA(Gln)
